Pleiotropic physiological functions of Piezo1 in human body and its effect on malignant behavior of tumors
Pleiotropic physiological functions of Piezo1 in human body and its effect on malignant behavior of tumors. Yihan Zhang, et al. Front Physiol. 2024;15(NA). PMC11058998, F4

Piezo1 crosstalks with multiple signaling pathways to regulate tumor metastasis: (1) Extracellular matrix signal transduction: there is a positive feedback pathway between Piezo1 and matrix hardness, and also its activity is affected by environmental pH; (2) Integrin-mediated pathways: such as Integrin-Adhesion Spot, Classical Smad2/3 Pathway, and Non-Smad2/3 pathway; (3) Cytoskeletal-related pathways: Causing changes in a series of actin skeleton-related effectors such as ERM, ROCK, and Rac1; (4) Hippo pathways: the LATS1/2-YAP axis and the Piezo1-Src-YAP axis; and (5) Ca2+-mediated pathways: elevated concentrations of Ca2+ caused upregulation of HIF-α and VEGF. Abbreviation: EMT, Epithelial-mesenchymal transition; ERM, Ezrin, radixin and moesinn; ERK1/2, Extracellular signal-regulated kinase 1/2; FAK, Focal adhesion kinase; HIF-1, Hypoxia-inducible factor 1; LATS1/2, Large tumor suppressor 1/2; MCU, Mitochondrial calcium uniporter; mTOR, Mammalian target of rapamycin; P, Phosphorylation; PI3K, Phosphatidylinositol 3-kinase; PKA, Protein kinase A; Rac1, Ras-related C3 botulinum toxin substrate 1; ROCK, Rho-associated protein kinase; Smad2/3, SMAD Family Member 2/3; VEGF, Vascular endothelial growth factor; YAP, Yes-associated protein

Candidate Homo sapiens genes, from OCR of the figure and alias matching: MCU, LATS2, LATS1, RAB5C, SMAD2, SMAD3, MTOR
